# 2-dehydro-3-deoxygalactonokinase
EC 2.7.1.58
Class: Transferases > Transferring phosphorus-containing groups > Phosphotransferases with an alcohol group as acceptor
Systematic name: ATP:2-dehydro-3-deoxy-D-galactonate 6-phosphotransferase
Also called: 2-keto-3-deoxygalactonokinase; 2-keto-3-deoxygalactonate kinase (phosphorylating); 2-oxo-3-deoxygalactonate kinase

Reaction:
ATP + 2-dehydro-3-deoxy-D-galactonate = ADP + 2-dehydro-3-deoxy-6-phospho-D-galactonate

Reactions in KEGG:
ATP + 2-Dehydro-3-deoxy-D-galactonate <=> ADP + 2-Dehydro-3-deoxy-6-phospho-D-galactonate (R03387)

Substrates:
ATP; 2-dehydro-3-deoxy-D-galactonate

Products:
ADP; 2-dehydro-3-deoxy-6-phospho-D-galactonate

Pathways:
Galactose metabolism (map00052)
Metabolic pathways (map01100)

Orthologs:
2-dehydro-3-deoxyglucono/galactono-kinase (kdgK1_2, K28886)
2-dehydro-3-deoxygalactonokinase (dgoK, K00883): E. coli dgoK

History:
EC 2.7.1.58 created 1972

References:
Stouthamer and A.H. Glucose and galactose metabolism in Gluconobacter liquefaciens. Biochim Biophys Acta 48:484-500 (1961)
